Organism: Lacticaseibacillus casei (strain BL23) (Lactobacillus casei)

Member: Probable tRNA sulfurtransferase, gene thiI (LCABL_14790), UniProt B3WDV9, EC 2.8.1.4
  [ThiI sulfur-carrier protein]-S-sulfanyl-L-cysteine + a uridine in tRNA + 2 reduced [2Fe-2S]-[ferredoxin] + ATP + H(+) = [ThiI sulfur-carrier protein]-L-cysteine + a 4-thiouridine in tRNA + 2 oxidized [2Fe-2S]-[ferredoxin] + AMP + diphosphate [RHEA:24176]
  [ThiS sulfur-carrier protein]-C-terminal Gly-Gly-AMP + S-sulfanyl-L-cysteinyl-[cysteine desulfurase] + AH2 = [ThiS sulfur-carrier protein]-C-terminal-Gly-aminoethanethioate + L-cysteinyl-[cysteine desulfurase] + A + AMP + 2 H(+) [RHEA:43340]
  Location: Cytoplasm
  Function: Catalyzes the ATP-dependent transfer of a sulfur to tRNA to produce 4-thiouridine in position 8 of tRNAs, which functions as a near-UV photosensor. Also catalyzes the transfer of sulfur to the sulfur carrier protein ThiS, forming ThiS-thiocarboxylate. This is a step in the synthesis of thiazole, in the thiamine biosynthesis pathway. The sulfur is donated as persulfide by IscS.
  Evidence for the pathway: by sequence model

Sub-pathway: 4-methyl-5-(2-phosphoethyl)-thiazole from 5-(2-hydroxyethyl)-4-methylthiazole
Step 1 of 1: Hydroxyethylthiazole kinase, gene thiM (LCABL_03150), UniProt B3W782, EC 2.7.1.50
  5-(2-hydroxyethyl)-4-methylthiazole + ATP = 4-methyl-5-(2-phosphooxyethyl)-thiazole + ADP + H(+) [RHEA:24212]
  Cofactors: Mg(2+)
  Function: Catalyzes the phosphorylation of the hydroxyl group of 4-methyl-5-beta-hydroxyethylthiazole (THZ).
  Evidence for the pathway: by sequence model

Sub-pathway: thiamine phosphate from 4-amino-2-methyl-5-diphosphomethylpyrimidine and 4-methyl-5-(2-phosphoethyl)-thiazole
Step 1 of 1: Thiamine-phosphate synthase, gene thiE (LCABL_03160), UniProt B3W783, EC 2.5.1.3
  2-[(2R,5Z)-2-carboxy-4-methylthiazol-5(2H)-ylidene]ethyl phosphate + 4-amino-2-methyl-5-(diphosphooxymethyl)pyrimidine + 2 H(+) = thiamine phosphate + CO2 + diphosphate [RHEA:47844]
  2-(2-carboxy-4-methylthiazol-5-yl)ethyl phosphate + 4-amino-2-methyl-5-(diphosphooxymethyl)pyrimidine + 2 H(+) = thiamine phosphate + CO2 + diphosphate [RHEA:47848]
  4-methyl-5-(2-phosphooxyethyl)-thiazole + 4-amino-2-methyl-5-(diphosphooxymethyl)pyrimidine + H(+) = thiamine phosphate + diphosphate [RHEA:22328]
  Cofactors: Mg(2+)
  Evidence for the pathway: by sequence model

Pathway: thiamine diphosphate biosynthesis (cofactor biosynthesis) in Lacticaseibacillus casei (strain BL23) (Lactobacillus casei).
